SBML model, repository pnnl/Pathway_Controlled_Optimization: Generated from the BioCyc Pathway/Genome Database Rhodospirillum rubrum ATCC 11170

Compartments: CCO-CYTOSOL

Species
- 5-phospho-beta-D-ribosylamine: symbol _5__45__P__45__BETA__45__D__45__RIBOSYL__45__AMINE_c; CHEBI:58681; HMDB HMDB01128; PubChem 45266724; KEGG C03090
- N2-formyl-N1-(5-phospho-beta-D-ribosyl)glycinamide: symbol _5__45__P__45__RIBOSYL__45__N__45__FORMYLGLYCINEAMIDE_c; CHEBI:58426; HMDB HMDB01308; PubChem 90658924; KEGG C04376
- N1-(5-phospho-beta-D-ribosyl)glycinamide: symbol _5__45__PHOSPHO__45__RIBOSYL__45__GLYCINEAMIDE_c; CHEBI:143788; HMDB HMDB02022; PubChem 90657462; KEGG C03838
- 5-amino-1-(5-phospho-beta-D-ribosyl)imidazole: symbol _5__45__PHOSPHORIBOSYL__45__5__45__AMINOIMIDAZOLE_c; CHEBI:137981; cas 25635-88-5; HMDB HMDB01235; PubChem 44229244; KEGG C03373
- 2-(formamido)-N1-(5-phospho-beta-D-ribosyl)acetamidine: symbol _5__45__PHOSPHORIBOSYL__45__N__45__FORMYLGLYCINEAMIDINE_c; CHEBI:18413; HMDB HMDB06211; PubChem 90657386; KEGG C04640
- adenylo-succinate: symbol ADENYLOSUCC_c; CHEBI:57567; cas 19240-42-7; HMDB HMDB00536; PubChem 46878398; KEGG C03794
- ADP: symbol ADP_c; CHEBI:456216; cas 58-64-0; HMDB HMDB01341; PubChem 7058055; KEGG C00008
- 5-amino-1-(5-phospho-D-ribosyl)imidazole-4-carboxamide: symbol AICAR_c; CHEBI:58475; cas 3031-94-5; HMDB HMDB01517; PubChem 45266657; KEGG C04677
- AMP: symbol AMP_c; CHEBI:456215; cas 61-19-8; HMDB HMDB00045; PubChem 15938965; KEGG C00020
- ATP: symbol ATP_c; CHEBI:30616; cas 56-65-5; HMDB HMDB00538; PubChem 5461108; KEGG C00002
- CO2: symbol CARBON__45__DIOXIDE_c; CHEBI:16526; cas 124-38-9; HMDB HMDB01967; PubChem 280; KEGG C00011
- dADP: symbol DADP_c; CHEBI:57667; cas 2793-06-8; HMDB HMDB01508; PubChem 21125569; KEGG C00206
- dATP: symbol DATP_c; CHEBI:61404; cas 1927-31-7; HMDB HMDB01532; PubChem 25320183; KEGG C00131
- dGDP: symbol DGDP_c; CHEBI:58595; cas 102783-74-4; HMDB HMDB00960; PubChem 135398594; KEGG C00361
- dGTP: symbol DGTP_c; CHEBI:61429; cas 2564-35-4; HMDB HMDB01440; PubChem 135398598; KEGG C00286
- an N10-formyltetrahydrofolate: symbol FORMYL__45__THF__45__GLU__45__N_c
- fumarate: symbol FUM_c; CHEBI:29806; cas 110-17-8; HMDB HMDB00134; PubChem 5460307; KEGG C00122
- GDP: symbol GDP_c; CHEBI:58189; cas 146-91-8; HMDB HMDB01201; PubChem 135398618; KEGG C00035
- L-glutamine: symbol GLN_c; CHEBI:58359; cas 56-85-9; HMDB HMDB00641; PubChem 6992086; KEGG C00064
- L-glutamate: symbol GLT_c; CHEBI:29985; cas 56-86-0; HMDB HMDB00148; PubChem 5460299; KEGG C00025
- glycine: symbol GLY_c; CHEBI:57305; cas 56-40-6; HMDB HMDB00123; PubChem 5257127; KEGG C00037
- GMP: symbol GMP_c; CHEBI:58115; cas 85-32-5; HMDB HMDB01397; PubChem 135398630; KEGG C00144
- GTP: symbol GTP_c; CHEBI:37565; cas 86-01-1; HMDB HMDB01273; PubChem 135398632; KEGG C00044
- IMP: symbol IMP_c; CHEBI:58053; cas 131-99-7; HMDB HMDB00175; PubChem 135398639; KEGG C00130
- L-aspartate: symbol L__45__ASPARTATE_c; CHEBI:29991; cas 56-84-8; HMDB HMDB00191; PubChem 5460294; KEGG C00049
- NAD+: symbol NAD_c; CHEBI:57540; cas 53-84-9; HMDB HMDB00902; PubChem 15938971; KEGG C00003
- NADH: symbol NADH_c; CHEBI:57945; cas 58-68-4; HMDB HMDB01487; PubChem 21604869; KEGG C00004
- an oxidized thioredoxin: symbol Ox__45__Thioredoxin_c
- 5'-phosphoribosyl-4-(N-succinocarboxamide)-5-aminoimidazole: symbol P__45__RIBOSYL__45__4__45__SUCCCARB__45__AMINOIMIDAZOLE_c; CHEBI:58443; HMDB HMDB00797; PubChem 45266647; KEGG C04823
- 5-amino-1-(5-phospho-D-ribosyl)imidazole-4-carboxylate: symbol PHOSPHORIBOSYL__45__CARBOXY__45__AMINOIMIDAZOLE_c; CHEBI:58564; HMDB HMDB06273; PubChem 24916886; KEGG C04751
- 5-formamido-1-(5-phospho-D-ribosyl)-imidazole-4-carboxamide: symbol PHOSPHORIBOSYL__45__FORMAMIDO__45__CARBOXAMIDE_c; CHEBI:58467; HMDB HMDB01439; PubChem 45266654; KEGG C04734
- diphosphate: symbol PPI_c; CHEBI:29888; cas 2466-09-3; HMDB HMDB00250; PubChem 1023; KEGG C00013
- H+: symbol PROTON_c; CHEBI:15378; cas 12408-02-5; HMDB HMDB59597; PubChem 1038; KEGG C00080
- 5-phospho-alpha-D-ribose 1-diphosphate: symbol PRPP_c; CHEBI:58017; cas 13270-65-0; HMDB HMDB00280; PubChem 20848918; KEGG C00119
- phosphate: symbol Pi_c; CHEBI:43474; cas 14265-44-2; HMDB HMDB00973; PubChem 3681305
- a reduced thioredoxin: symbol Red__45__Thioredoxin_c
- a tetrahydrofolate: symbol THF__45__GLU__45__N_c; CHEBI:28624; PubChem 25202940; KEGG C03541
- H2O: symbol WATER_c; CHEBI:15377; cas 7732-18-5; HMDB HMDB02111; PubChem 962; KEGG C00001
- XMP: symbol XANTHOSINE__45__5__45__PHOSPHATE_c; CHEBI:57464; cas 523-98-8; HMDB HMDB01554; PubChem 23421208; KEGG C00655

Reactions
1. AICARSYN-RXN: 5'-phosphoribosyl-4-(N-succinocarboxamide)-5-aminoimidazole => fumarate + 5-amino-1-(5-phospho-D-ribosyl)imidazole-4-carboxamide
   EC 4.3.2.2, rhea 23923, KEGG R04559
2. AIRCARBOXY-RXN: 5-amino-1-(5-phospho-D-ribosyl)imidazole-4-carboxylate + 2 H+ <=> 5-amino-1-(5-phospho-beta-D-ribosyl)imidazole + CO2
   EC 4.1.1.21, rhea 10794, KEGG R04209
3. GLYRIBONUCSYN-RXN: 5-phospho-beta-D-ribosylamine + ATP + glycine => H+ + ADP + phosphate + N1-(5-phospho-beta-D-ribosyl)glycinamide
   EC 6.3.4.13, rhea 17453, KEGG R04144
4. PRPPAMIDOTRANS-RXN: 5-phospho-alpha-D-ribose 1-diphosphate + L-glutamine + H2O => 5-phospho-beta-D-ribosylamine + diphosphate + L-glutamate
   EC 2.4.2.14, rhea 14908, KEGG R01072
5. AMPSYN-RXN: adenylo-succinate => fumarate + AMP
   EC 4.3.2.2, rhea 16856, KEGG R01083
6. AICARTRANSFORM-RXN: an N10-formyltetrahydrofolate + 5-amino-1-(5-phospho-D-ribosyl)imidazole-4-carboxamide => a tetrahydrofolate + 5-formamido-1-(5-phospho-D-ribosyl)-imidazole-4-carboxamide
   EC 2.1.2.3, rhea 22195, KEGG R04560
7. GART-RXN: an N10-formyltetrahydrofolate + N1-(5-phospho-beta-D-ribosyl)glycinamide => a tetrahydrofolate + N2-formyl-N1-(5-phospho-beta-D-ribosyl)glycinamide + H+
   EC 2.1.2.2, rhea 15056, KEGG R04325
8. AIRS-RXN: ATP + 2-(formamido)-N1-(5-phospho-beta-D-ribosyl)acetamidine => H+ + ADP + phosphate + 5-amino-1-(5-phospho-beta-D-ribosyl)imidazole
   EC 6.3.3.1, rhea 23033, KEGG R04208
9. SAICARSYN-RXN: ATP + 5-amino-1-(5-phospho-D-ribosyl)imidazole-4-carboxylate + L-aspartate => H+ + ADP + phosphate + 5'-phosphoribosyl-4-(N-succinocarboxamide)-5-aminoimidazole
   EC 6.3.2.6, rhea 22628, KEGG R04591
10. FGAMSYN-RXN: ATP + N2-formyl-N1-(5-phospho-beta-D-ribosyl)glycinamide + L-glutamine + H2O => H+ + L-glutamate + ADP + phosphate + 2-(formamido)-N1-(5-phospho-beta-D-ribosyl)acetamidine
   EC 6.3.5.3, rhea 17129, KEGG R04463
11. ADENYL-KIN-RXN: ATP + AMP <=> 2 ADP
   EC 2.7.4.3, rhea 12973, KEGG R00127
12. GUANYL-KIN-RXN: ATP + GMP <=> ADP + GDP
   EC 2.7.4.8, rhea 20780, KEGG R00332
13. ADPREDUCT-RXN: ADP + a reduced thioredoxin => dADP + an oxidized thioredoxin + H2O
   EC 1.17.4.1, rhea 28036, KEGG R02017
14. DADPKIN-RXN: dADP + ATP => dATP + ADP
   EC 2.7.4.6, rhea 27675, KEGG R01137
15. GDPREDUCT-RXN: GDP + a reduced thioredoxin => dGDP + an oxidized thioredoxin + H2O
   EC 1.17.4.1, rhea 28032, KEGG R02019
16. DGDPKIN-RXN: dGDP + ATP => dGTP + ADP
   EC 2.7.4.6, rhea 27691, KEGG R01857
17. GDPKIN-RXN: GDP + ATP => GTP + ADP
   EC 2.7.4.6, rhea 27687, KEGG R00330
18. IMPCYCLOHYDROLASE-RXN: 5-formamido-1-(5-phospho-D-ribosyl)-imidazole-4-carboxamide => IMP + H2O
   EC 3.5.4.10, rhea 18448, KEGG R01127
19. IMP-DEHYDROG-RXN: IMP + H2O + NAD+ <=> XMP + NADH + H+
   EC 1.1.1.205, rhea 11711, KEGG R01130
20. ADENYLOSUCCINATE-SYNTHASE-RXN: L-aspartate + IMP + GTP => 2 H+ + adenylo-succinate + phosphate + GDP
   EC 6.3.4.4, rhea 15753, KEGG R01135
21. GMP-SYN-GLUT-RXN: XMP + H2O + L-glutamine + ATP => 2 H+ + L-glutamate + GMP + diphosphate + AMP
   EC 6.3.5.2, rhea 11681, KEGG R01231